microRNA: hsa-miR-5195-3p
Species: Homo sapiens
Database: miRTarBase
Content: experimentally tested microRNA to target interactions; genes are those of the organism named

Repressed targets with strong evidence (1):
- GRB10 (growth factor receptor bound protein 10): Luciferase reporter assay, Western blotting, qRT-PCR (site GGAAAGUUGAAAAAAACUGGAA); PMID 33969901

Weak evidence from HITS-CLIP, PMID 19536157 (6):
RBM18, CRAMP1, MUC19, SLC16A5, PNMA3, TGFBI

Weak evidence from HITS-CLIP, PMID 23313552 (7):
CDK6 ZNF451 ZBTB25 CCDC85C ABCC1 PODXL MAP1LC3B

Weak evidence from HITS-CLIP, PMID 23824327 (29):
- ADAM17 (ADAM metallopeptidase domain 17)
- AGTRAP (angiotensin II receptor associated protein)
- ALG9 (ALG9 alpha-1,2-mannosyltransferase)
- AQR (aquarius intron-binding spliceosomal factor)
- BCLAF3 (BCLAF1 and THRAP3 family member 3)
- CLSTN2 (calsyntenin 2)
- CTNNBIP1 (catenin beta interacting protein 1)
- DUSP6 (dual specificity phosphatase 6)
- HBEGF (heparin binding EGF like growth factor)
- IMMP2L (inner mitochondrial membrane peptidase subunit 2)
- MUC4 (mucin 4, cell surface associated)
- NDUFS2 (NADH:ubiquinone oxidoreductase core subunit S2)
- ODR4 (odr-4 GPCR localization factor homolog)
- ORC4 (origin recognition complex subunit 4)
- PANK1 (pantothenate kinase 1)
- RAB3IP (RAB3A interacting protein)
- RRAGC (Ras related GTP binding C)
- SLC22A9 (solute carrier family 22 member 9)
- SLC26A2 (solute carrier family 26 member 2)
- SMIM17 (small integral membrane protein 17)
- SRPX2 (sushi repeat containing protein X-linked 2)
- THSD7A (thrombospondin type 1 domain containing 7A)
- TMOD3 (tropomodulin 3)
- TNR (tenascin R)
- UNC5D (unc-5 netrin receptor D)
- WSB1 (WD repeat and SOCS box containing 1)
- ZNF175 (zinc finger protein 175)
- ZNF445 (zinc finger protein 445)
- ZNF660 (zinc finger protein 660)

Weak evidence from HITS-CLIP, PMID 27418678 (1):
- DMXL1 (Dmx like 1)

Weak evidence from PAR-CLIP, PMID 20371350 (1):
UTP15

Weak evidence from PAR-CLIP, PMID 21572407 (4):
- NUP43 (nucleoporin 43)
- LMNB2 (lamin B2)
- UBXN2A (UBX domain protein 2A)
- ZFAND3 (zinc finger AN1-type containing 3)

Weak evidence from PAR-CLIP, PMID 22012620 (5):
ANKRD28, ZNF100, CYP2C19, BTG1, ZNF678

Weak evidence from PAR-CLIP, PMID 22100165 (1):
- CSRNP3 (cysteine and serine rich nuclear protein 3)

Weak evidence from PAR-CLIP, PMID 22291592 (4):
- ARF6 (ARF GTPase 6)
- DNAJC28 (DnaJ heat shock protein family (Hsp40) member C28)
- RPS6KA3 (ribosomal protein S6 kinase A3)
- SLC16A10 (solute carrier family 16 member 10)

Weak evidence from PAR-CLIP, PMID 23446348 (7):
AGPS, DEK, EID2B, H2AC12, PRDM2, TPM3, ZNF772

Weak evidence from PAR-CLIP, PMID 23592263 (14):
NUFIP2 ZNF426 FZD6 VGLL4 SNTB1 PRXL2C PLAGL2 IVNS1ABP UBR7 SESN2 NR1D2 ACTB PSAT1 ZFYVE9

Weak evidence from PAR-CLIP, PMID 26701625 (2):
PLEKHM1 DDI2

Weak evidence from PAR-CLIP, PMID 27292025 (2):
H2BC7, WASHC2C
